EC 2.4.1.16: chitin synthase (BRENDA) (part 8 of 9)

Variants (continued):
- when dsRNA for gene TcCHS-A is injected into male or female pharate adults, all insects die 5-7 d after the adult molt, and the females fail to oviposit prior to death, when dsTcCHS-A is injected into young adults 1-2 d post-eclosion, a similar lethal phenotype is obtained after 5 d and no oviposition occurs, when dsTcCHS-A injections are delayed until after adult maturation 7-10 d post-eclosion, the treated females do oviposit and the resulting embryos appear to develop normally, however, the chitin content of the eggs is dramatically reduced, the embryos became twisted and enlarged, and the eggs do not hatch, overview; Tribolium castaneum [Arakane 2008]
- D562A (almost complete loss of activity); Saccharomyces cerevisiae [Nagahashi 1995]
- E561A (almost complete loss of activity); Saccharomyces cerevisiae [Nagahashi 1995]
- functional expression in a Saccharomyces cerevisiae chs3 null mutant results in an increase in total chitin synthase activity and in chitin content in its cell wall; Paracoccidioides brasiliensis [Barreto 2009]
- Q601A (almost complete loss of activity); Saccharomyces cerevisiae [Nagahashi 1995]
- R563A (almost complete loss of activity); Saccharomyces cerevisiae [Nagahashi 1995]
- R602A (almost complete loss of activity); Saccharomyces cerevisiae [Nagahashi 1995]
- R603A (almost complete loss of activity); Saccharomyces cerevisiae [Nagahashi 1995]
- R604A (almost complete loss of activity); Saccharomyces cerevisiae [Nagahashi 1995]
- V377I (enhanced emzymic activity in vitro. Mutation suppresses mutations in the C2 domain of INN1 protein, which is required for ingression); Saccharomyces cerevisiae [Devrekanli 2012]
- W605A (almost complete loss of activity); Saccharomyces cerevisiae [Nagahashi 1995]
- Y521A (almost complete loss of activity); Saccharomyces cerevisiae [Nagahashi 1995]

Subunits:
- INN1 protein, which is required for ingreesion, associates with isoform CHS2 in cell extracts, and interacts with the amino terminal part of isoform CHS2 carrying the catalytic domain; Saccharomyces cerevisiae [Devrekanli 2012]
- LeChs1 contains a myosin motor-like domain, domain structure of LeChs1, overview; Lentinula edodes [Nishihara 2007a]
- SDS-PAGE results in 19 bands from 27000 Da to 125000 Da. Five of them show intensities that parallele the chitin synthase activity: 83000 Da, 72000 Da, 67000 Da, 36000 Da and 31000 Da; Saprolegnia monoica [Leal-Morales 1997]
- SeCHSB has an N-terminal domain with several membrane-spanning regions, a central domain that shares high sequence identity among different insects, and a C-terminal domain with additional transmembrane regions characteristic of glycosyltransferase family 2 enzymes; Spodoptera exigua [Kumar 2008]
- assembly mechanism of the chitin synthase Ar-CS1 via its extracellular domain ArCS1_E22. ArCS1_E22 forms regular nanostructures on cationic substrates, atomic force microscopy; Atrina rigida [Weiss 2013]
- class V CHS isozyme contains an N-terminal myosin-like motor domain; Colletotrichum graminicola [Werner 2007]
- domain structure of PdChsVII; Penicillium digitatum [Gandia 2014]
- epitope tagging of WdChs5p; Exophiala dermatitidis [Liu 2007]
- in SDS-PAGE, the purified enzyme shows a major band of 63000 Da and a weaker band at 74000 Da; Saccharomyces cerevisiae [Kang 1984]
- isoform Chs1 protein contains N-terminal microtubule interacting and trafficking domains involved in protein recycling by endocytosis; Saprolegnia monoica [Guerriero 2010]
- isoform Chs2 protein contains N-terminal microtubule interacting and trafficking domains involved in protein recycling by endocytosis; Saprolegnia monoica [Guerriero 2010]
- isozyme chitin synthase 1 domain structure, overview; Neurospora crassa [Fajardo-Somera 2015]
- protein consists of a myosin motor domain fused to a membrane-spanning chitin synthase region. Both domains are required for fungal virulence. Fungi carrying mutations in the chitin synthase domain are rapidly recognized and killed by the plant, whereas fungi carrying a deletion of the motor domain show alterations in cell wall composition but can invade host tissue and cause a moderate plant response; Ustilago maydis [Treitschke 2010]
- the C-terminal region of Chs4p is required for its association with plasma membrane but not for biological function; Saccharomyces cerevisiae [Reyes 2007]
- x * 102000, calculated; Moniliophthora perniciosa [Souza 2009]
- x * 113100, calculated from sequence; Thalassiosira pseudonana [Shao 2023]
- x * 123884, sequence calculation; Bombyx mori [Zhuo 2014a]
- x * 167750, calculated from amino acid sequence; Mythimna separata [Zhai 2017]
- x * 172000, about, full-length enzyme, sequence calculation; Spodoptera exigua [Chen 2007]
- x * 174000, calculated; Ostrinia furnacalis [Qu 2012]
- x * 174600, about, sequence calculation; Spodoptera exigua [Kumar 2008]
- x * 180600, isoform CHS1, calculated from amino acid sequence; Sogatella furcifera [Wang 2019]
- x * 206900, calculated; Paracoccidioides brasiliensis [Nino-Vega 2009]
- x * 210000, SDS-PAGE; Exophiala dermatitidis [Abramczyk 2009b]
- x * 21500, recombinant transmembrane segment ArCS1_E22, x * 13500, recombinant transmembrane segment ArCS1_E22, SDS-PAGE; Atrina rigida [Weiss 2013]
- x * 55000, recombinant enzyme, SDS-PAGE; Rhizopus arrhizus [Salgado-Lugo 2016]
- x * 57000, native enzyme, SDS-PAGE; Rhizopus arrhizus [Salgado-Lugo 2016]
- oligomer (x * 174500, calculated, x * 190000 + x * 119000 + x * 60000, SDS-PAGE); Manduca sexta [Maue 2009]
- polymer (x * 30000, SDS-PAGE); Absidia glauca [Machida 1993]
- polymer (x * 67000, reversible aggregation into large multimolecular units, SDS-PAGE); Coprinopsis cinerea [Montgomery 1984]
- x * 136800, calculated; Paracoccidioides brasiliensis [Barreto 2009]

Molecular weight:
- size analysis of proteins purified at pH 4.7, pH 6.5, and pH 7.5 by using gel filtration, native PAGE, and dynamic light scattering; Atrina rigida [Weiss 2013]
- 102000 Da (x * 102000, calculated); Moniliophthora perniciosa [Souza 2009]
- 114000 Da (EhCHS-2); Entamoeba histolytica, Entamoeba dispar, Entamoeba invadens [Campos-Gongora 2004]
- 119000 Da (x * 174500, calculated, x * 190000 + x * 119000 + x * 60000, SDS-PAGE); Manduca sexta [Maue 2009]
- 123884 Da (x * 123884, sequence calculation); Bombyx mori [Zhuo 2014a]
- 13500 Da (x * 21500, recombinant transmembrane segment ArCS1_E22, x * 13500, recombinant transmembrane segment ArCS1_E22, SDS-PAGE); Atrina rigida [Weiss 2013]
- 136800 x * 136800, calculated; Paracoccidioides brasiliensis [Barreto 2009]
- 161400 Da; Drosophila melanogaster [Merzendorfer 2003]
- 172000 Da (x * 172000, about, full-length enzyme, sequence calculation); Spodoptera exigua [Chen 2007]
- 174000 Da (x * 174000, calculated); Ostrinia furnacalis [Qu 2012]
- 174500 Da (x * 174500, calculated, x * 190000 + x * 119000 + x * 60000, SDS-PAGE); Manduca sexta [Maue 2009]
- 174600 Da (x * 174600, about, sequence calculation); Spodoptera exigua [Kumar 2008]
- 178600 Da; Manduca sexta [Merzendorfer 2003]
- 179400 Da; Aedes aegypti [Merzendorfer 2003]
- 180700 Da; Lucilia cuprina [Merzendorfer 2003]
- 181300 Da; Anopheles gambiae [Merzendorfer 2003]
- 182800 Da; Drosophila melanogaster [Merzendorfer 2003]
- 186400 Da; Anopheles gambiae [Merzendorfer 2003]
- 190000 Da (x * 174500, calculated, x * 190000 + x * 119000 + x * 60000, SDS-PAGE); Manduca sexta [Maue 2009]
- 206900 Da (x * 206900, calculated); Paracoccidioides brasiliensis [Nino-Vega 2009]
- 210000 Da (x * 210000, SDS-PAGE); Exophiala dermatitidis [Abramczyk 2009b]
- 21500 Da (x * 21500, recombinant transmembrane segment ArCS1_E22, x * 13500, recombinant transmembrane segment ArCS1_E22, SDS-PAGE); Atrina rigida [Weiss 2013]
- 30000 Da (x * 30000, SDS-PAGE); Absidia glauca [Machida 1993]
- 40000-66000 Da (purified recombinant enzyme, gel filtration); Atrina rigida [Weiss 2013]
- 440000-670000 Da (gel filtration); Manduca sexta [Maue 2009]
- 52000 Da (PAGE); Manduca sexta [Maue 2009]
- 520000 Da (gel filtration); Absidia glauca [Machida 1993]
- 540000 Da (calculation from sedimentation data); Absidia glauca [Machida 1993]
- 570000 Da (gel filtration, calculation from sedimentation coefficient); Saccharomyces cerevisiae [Kang 1984]
- 60000 Da (x * 174500, calculated, x * 190000 + x * 119000 + x * 60000, SDS-PAGE); Manduca sexta [Maue 2009]
- 67000 Da (x * 67000, reversible aggregation into large multimolecular units, SDS-PAGE); Coprinopsis cinerea [Montgomery 1984]
- 700000 Da (gel filtration); Amylomyces rouxii [Ruiz-Herrera 1977]
- 73000 Da (EhCHS-1); Entamoeba histolytica, Entamoeba dispar, Entamoeba invadens [Campos-Gongora 2004]

pH optimum:
- 5.8-6.2; Umbelopsis vinacea [Peberdy 1975]
- 6; Mortierella pusilla [Adjimani 1985]
- 6.2; Choanephora cucurbitarum, Mortierella candelabrum [Manocha 1985, Adjimani 1985]
- 6.4; Athelia rolfsii [Cohen 1986]
- 6.5; Stomoxys calcitrans, Absidia glauca, Phycomyces blakesleeanus, Amylomyces rouxii [Mayer 1980, Machida 1993, Nung Jan 1974, Ruiz-Herrera 1977]
- 6.5-7; Anopheles gambiae [Zhang 2013]
- 6.5-7.5 (trypsin-activated enzyme); Saccharomyces cerevisiae [Cabib 1987]
- 7; Artemia salina [Horst 1981]
- 7 (assay at); Saccharomyces cerevisiae [Ji 2014]
- 7 (chitin synthase 1); Saccharomyces cerevisiae [Orlean 1987]
- 7.5; Aspergillus nidulans [Ryder 1977]
- 7.5 (Hepes buffer); Neurospora crassa [Gow 1984]
- 7.5 (activation by Mg2+); Aspergillus nidulans [Tatsuno 1997]
- 7.5 (and a secondary peak at pH 6.2); Aspergillus flavus [Moore 1976]
- 7.5 (assay at); Saccharomyces cerevisiae, Candida tropicalis [Kral 2015, Ji 2016]
- 7.5-8 (assay at); Saccharomyces cerevisiae, Candida albicans [Kang 2008]
- 7.5-8.5; Apodachlya sp., Saccharomyces cerevisiae [Huizar 1985, Martinez-Rucobo 2009]
- 8; Coprinopsis cinerea [Gooday 1975]
- 8 (assay at); Saccharomyces cerevisiae [Schmidt 2008]
- 8 (chitin synthase 2); Saccharomyces cerevisiae [Orlean 1987]
- 8-8.2; Neurospora crassa [Selitrennikoff 1979]
- 8.5 (10 mM Tris/HCl buffer); Neocallimastix frontalis [Gay 1989]

pH range:
- 5-8 (the enzyme is active between pH 5.0 and 8.0); Rhizopus arrhizus [Salgado-Lugo 2016]
- 5.5-8 (pH 5.5: 40% of maximal activity, pH 8.0: 95% of maximal activity); Absidia glauca [Machida 1993]
- 6.5-8.5 (pH 6.5: about 85% of maximal activity, pH 8.5: about 70% of maximal activity); Aspergillus nidulans [Tatsuno 1997]
- 7.1-8.3 (50% of maximal activity at pH 7.1 and pH 8.3); Aspergillus nidulans [Ryder 1977]

Temperature optimum:
- 25 °C (assay at); Saccharomyces cerevisiae [Kral 2015]
- 25 °C (chitin synthase 1); Saccharomyces cerevisiae [Orlean 1987]
- 28 °C; Mortierella pusilla, Phycomyces blakesleeanus [Adjimani 1985, Nung Jan 1974]
- 30 °C; Athelia rolfsii, Absidia glauca, Coprinopsis cinerea, Aspergillus flavus, Mortierella pusilla [Cohen 1986, Machida 1993, Gooday 1975, Moore 1976, Adjimani 1985]
- 30 °C (assay at); Saccharomyces cerevisiae, Candida albicans [Martinez-Rucobo 2009, Kang 2008, Schmidt 2008]
- 30.5 °C; Aspergillus nidulans [Ryder 1977]
- 31-33 °C; Umbelopsis vinacea [Peberdy 1975]
- 32 °C; Neocallimastix frontalis [Gay 1989]
- 35 °C; Botrytis cinerea [Causier 1994]
- 37 °C (assay at); Saccharomyces cerevisiae, Candida tropicalis [Ji 2014, Ji 2016]
- 37-44 °C; Anopheles gambiae [Zhang 2013]
- 40 °C (chitin synthase 2); Saccharomyces cerevisiae [Orlean 1987]
- 42-46 °C; Apodachlya sp. [Huizar 1985]

Temperature range:
- 15-40 °C (the enzyme is active between 15 and 40°C); Rhizopus arrhizus [Salgado-Lugo 2016]
- 17.5-41 °C (50% of maximal activity at 17.5°C and at 41°C); Aspergillus nidulans [Ryder 1977]
- 20-40 °C (20°C: about 80% of maximal activity, 40°C: about 55% of maximal activity); Saccharomyces cerevisiae [Orlean 1987]
- 21-30 °C (21°C: 50% of maximal activity, 30°C: optimum); Aspergillus flavus [Moore 1976]
- 25-50 °C (25°C: about 60% of maximal activity, 50°C: about 90% of maximal activity, chitin synthase 1); Saccharomyces cerevisiae [Orlean 1987]
- 27-42 °C (50% of maximal activity at 17°C and at 42°C); Phycomyces blakesleeanus [Nung Jan 1974]
- 9-43 °C (50% of maximal activity at 9°C and at 43°C); Coprinopsis cinerea [Gooday 1975]

pI:
- 5.04 (EhCHS-1); Entamoeba histolytica, Entamoeba dispar, Entamoeba invadens [Campos-Gongora 2004]
- 5.4 (calculated from sequence); Thalassiosira pseudonana [Shao 2023]
- 5.8 (calculated); Ostrinia furnacalis [Qu 2012]
- 6.1; Aedes aegypti [Merzendorfer 2003]
- 6.2; Anopheles gambiae [Merzendorfer 2003]
- 6.4; Drosophila melanogaster, Lucilia cuprina, Anopheles gambiae [Merzendorfer 2003]
- 6.5 (calculated from amino acid sequence); Mythimna separata [Zhai 2017]
- 6.6; Manduca sexta [Merzendorfer 2003]
- 6.7; Drosophila melanogaster [Merzendorfer 2003]
- 6.7 (isoform CHS1, calculated from amino acid sequence); Sogatella furcifera [Wang 2019]
- 7.29 (sequence calculation); Bombyx mori [Zhuo 2014a]
- 8.05 (EhCHS-1); Entamoeba dispar, Entamoeba invadens [Campos-Gongora 2004]
- 8.05 (EhCHS-2); Entamoeba histolytica [Campos-Gongora 2004]
- 8.4 (calculated); Moniliophthora perniciosa [Souza 2009]

Thermal stability:
- activity increases during low temperature storage; Mortierella pusilla [Adjimani 1985]
- 25 °C (2 h, solubilized preparations retain 80% of its activity); Coprinopsis cinerea [Gooday 1975]
- 37 °C (cell-free enzyme extract, pH 7.5, stable for over 60 min); Anopheles gambiae [Zhang 2013]
- 4 °C (gradual decrease in activity with time); Phascolomyces articulosus [Manocha 1985]
- 4 °C (rapid decrease in activity within 5 h); Choanephora cucurbitarum [Manocha 1985]
- 40-50 °C (5 min, 20-25% loss of activity); Amylomyces rouxii [Ruiz-Herrera 1977]
- 60 °C (5 min, complete loss of activity); Absidia glauca [Machida 1993]
- 95 °C (cell-free enzyme extract, pH 7.5, 10 min, inactivation); Anopheles gambiae [Zhang 2013]

Stability:
- dithithreitol is required to prevent melanization of the enzyme extract; Anopheles gambiae [Zhang 2013]
- enzyme is very sensitive to proteolytic degradation; Exophiala dermatitidis [Abramczyk 2009b]
- high sensitivity of chitosomal chitin synthase 2 to high centrifugal forces; Saccharomyces cerevisiae [Leal-Morales 1994b]
- the zymogen is highly stable; Amylomyces rouxii [Ruiz-Herrera 1977]
- treatment with digitonin causes an increase in specific activity and stability; Coprinopsis cinerea [Gooday 1975]
- upon lyophilization, about 70% of the activity is recovered; Saccharomyces cerevisiae [Kang 1984]
- wild-type isozyme Chs2 has a half-life of 25 min; Saccharomyces cerevisiae [Martinez-Rucobo 2009]

Storage:
- -20°C, solubilized preparations show no loss of activity after 5 weeks; Coprinopsis cinerea [Gooday 1975]
- -80°C, 20% glycerol, stable; Absidia glauca [Machida 1993]
- -80°C, digitonin-solubilized enzyme is stable for several months, purified enzyme is stable for at least a few weeks; Saccharomyces cerevisiae [Cabib 1987]
- -80°C, quite stable for several months; Saccharomyces cerevisiae [Kang 1984]
- 4°C, 20% glycerol, 50% loss of activity after several days; Absidia glauca [Machida 1993]

Cloning:
- chitin synthase 2; Saccharomyces cerevisiae [Nagahashi 1995]
- cloning and expression of class I CHS isozyme; Colletotrichum graminicola [Werner 2007]
- cloning and expression of class III CHS isozyme; Colletotrichum graminicola [Werner 2007]
- cloning and expression of class IV and V CHS isozymes; Colletotrichum graminicola [Werner 2007]
- cloning from anterior midguts of fifth instar larvae, expression in Saccharomyces cerevisiae AH109 cells and protein interaction analysis by yeast two hybrid screening, identifying a chymotrypsin-like protease CTLP1 that binds to the extracellular carboxyterminal domain of CHS2; Manduca sexta [Broehan 2007]
- comparative sequence analysis, cloning and expression of the enzyme's transmembrane segment ArCS1_E22TM, recombinant expression of the His-tagged domain in Dictyostelium discoideum, the corresponding transmembrane protein ArCS1_E22TM accumulates in membrane fractions of the expression host Dictyostelium discoideum, recombinant expression of clone EIIIab containing the ArCS1_E22 cDNA fragment in Escherichia coli strain BL21(DE3); Atrina rigida [Weiss 2013]
- expressed in Escherichia coli BL21(DE3) cells; Saprolegnia monoica [Brown 2016]
- expressed in Saccharomyces cerevisiae and Phaeodactylum tricornutum. S. cerevisiae can be used for expressing large amounts of active CHS1; Thalassiosira pseudonana [Shao 2023]
- expressed in Saccharomyces cerevisiae using the GAL1 promoter in a multicopy plasmid; Aspergillus nidulans [Tatsuno 1997]
- expression in CF203/2.5 insect cell; Ostrinia furnacalis [Qu 2012]
- expression in Escherichia coli; Botrytis cinerea, Ustilago maydis [Causier 1994, Ruiz-Herrera 2006, Magellan 2010]
- expression of a 12 kDa Myo12p epitope located in the C-terminal end of the N-terminal myosin motorlike domain with a P-loop and use for generation of antibodies; Exophiala dermatitidis [Abramczyk 2009a]
- expression of Chs4p-GFP and Chs3p-GFP in CRM233 and CRM103 strains, respectively; Saccharomyces cerevisiae [Reyes 2007]
- functional expression in Pichia pastoris; Saprolegnia monoica [Guerriero 2010]
- gene BcChs6, cloning in Escherichia coli strain DH5alpha, Agrobacterium-mediated transformation of Bortrytis cinerea spores for gene disruption; Botrytis cinerea [Cui 2013]
- gene BmChsA, semiquantitative RT-PCR expression analysis, expression pattern; Bombyx mori [Zhuo 2014b]
- gene BmChsB, DNA and amino acid sequence determination and analysis, seqeunce comparisons, quantitative expression analysis and expression profile; Bombyx mori [Zhuo 2014a]
- gene chs-3, DNA and amino acid sequence determination and analysis, expression of GFP-labeled CHS-3 in hyphae and subcellular localization, overview; Neurospora crassa [Riquelme 2007]
- gene chs-6, DNA and amino acid sequence determination and analysis, expression of GFP-labeled CHS-6 in hyphae and subcellular localization, overview; Neurospora crassa [Riquelme 2007]
- gene CHS1, expression of YFP-tagged wild-type and mutant isozymes in strain BWP17, location of the YFP-tagged Chs proteins in yeast and hyphal cells, overview; Candida albicans [Lenardon 2007]
- gene chs2, DNA and amino acid sequence determination and analysis; Paracoccidioides brasiliensis [Matute 2007]
- gene CHS2, expression of YFP-tagged wild-type and mutant isozymes in strain BWP17, location of the YFP-tagged Chs proteins in yeast and hyphal cells, overview; Candida albicans [Lenardon 2007]
- gene CHS3, expression of YFP-tagged wild-type and mutant isozymes in strain BWP17, location of the YFP-tagged Chs proteins in yeast and hyphal cells, overview; Candida albicans [Lenardon 2007]
- gene CHS8, expression of YFP-tagged wild-type and mutant isozymes in strain BWP17, location of the YFP-tagged Chs proteins in yeast and hyphal cells, overview; Candida albicans [Lenardon 2007]
- gene CHSA, DNA and amino acid sequence determination and analysis, phylogenetic analysis, expression of a fragment comprising base pairs 2040-2495 as His-tagged protein; Spodoptera exigua [Chen 2007]
- gene CHSA, expression analysis; Spodoptera exigua [Chen 2008]
- gene CHSB, DNA and amino acid sequence determination and analysis, genetic structure,phylogenetic analysis, expression analysis, sequence comparisons; Spodoptera exigua [Kumar 2008]
- gene chsVII, phylogenetic analysis, quantitative RT-PCR enzyme expression analyis; Penicillium digitatum [Gandia 2014]
- gene Lechs1, DNA and amino acid sequence determination and analysis, phylogenetic analysis, genetic structure, expression in Escherichia coli strain JM109; Lentinula edodes [Nishihara 2007a]
- gene Pochs1, DNA and amino acid sequence determination and analysis, sequence comparisons, quantitative expression analysis; Pleurotus ostreatus [Nishihara 2007b]
- genes CHS1-4, phylogenetic tree, expression of deeltion mutants, quantitative expression analysis by RT-PCR; Yarrowia lipolytica [Sheng 2013]
- high level expression of wild-type Chs2 and a mutant Chs2DELTAN222 lacking the N-terminal region in Escherichia coli strain C41 and in Pichia pastoris strain SMD1163 membranes in an active form, the latter system results in higher enzyme activity, overview; Saccharomyces cerevisiae [Martinez-Rucobo 2009]
- myosin motor-like chitin synthase gene chsVb, DNA and amino acid sequence determination and analysis, expression analysis, phylogenetic tree and analysis; Fusarium oxysporum [Martin-Urdiroz 2008]
- N-terminally deleted enzyme is expressed in Escherichia coli BL21 Star (DE3) cells; Rhizopus arrhizus [Salgado-Lugo 2016]
- overexpression in Saccharomyces cerevisiae; Exophiala dermatitidis [Wang 2002]
- overexpression of CHS isozymes in Saccharomyces cerevisiae strains; Saccharomyces cerevisiae [Hwang 2007]
- overexpression of CHS2p isozyme in Saccharomyces cerevisiae strains; Saccharomyces cerevisiae [Hwang 2007]
- since chitin synthase 2 can not expressed in bacterial cells or insect cells in an active form, Saccharomyces cerevisiae is used as the host for overexpression; Saccharomyces cerevisiae [Uchida 1996]

References:
[Cohen 1986] Cohen, E.; Elster, I.; Chet, I. Properties and inhibition of Sclerotium rolfsii chitin synthetase (1986), Pestic. Sci., 17, 175-182.
[Huizar 1985] Huizar, H.E.; Aronson, J.M. Chitin synthase of Apodachlya (1985), Exp. Mycol., 9, 302-309.
[Mayer 1980] Mayer, R.T.; Chen, A.C.; DeLoach, J.R. Characterization of a chitin synthase from the stable fly, Stomoxys calcitrans (1980), Insect Biochem., 10, 549-556.
[Cabib 1987] Cabib, E.; Kang, M.S.; Au-Young, J. Chitin synthase from Saccharomyces cerevisiae (1987), Methods Enzymol., 138, 643-649.
[Gay 1989] Gay, L.; Hebraud, M.; Girard, V.; Fevre, M. Chitin synthase activity from Neocallimastix frontalis, an anaerobic rumen fungus (1989), J. Gen. Microbiol., 135, 279-283.
[Machida 1993] Machida, S.; Saito, M. Purification and characterization of membrane-bound chitin synthase (1993), J. Biol. Chem., 268, 1702-1707.
[Gow 1984] Gow, L.A.; Selitrennikoff, C.P. Chitin synthetase of Neurospora crassa: inhibition by nikkomycin, polyoxin B, and UDP (1984), Curr. Microbiol., 11, 211-216.
[Causier 1994] Causier, B.E.; Milling, R.J.; Foster, S.G.; Adams, D.J. Characterization of chitin synthase from Botrytis cinerea (1994), Microbiology, 140, 2199-2205.
[Selitrennikoff 1979] Selitrennikoff, C.P. Chitin synthase activity from the slime variant of Neurospora crassa (1979), Biochim. Biophys. Acta, 571, 224-232.
[Ryder 1977] Ryder, N.S.; Peberdy, J.F. Chitin synthase in Aspergillus nidulans: properties and proteolytic activation (1977), J. Gen. Microbiol., 99, 69-76.
[Peberdy 1975] Peberdy, J.F.; Moore, P.M. Chitin synthase in Mortierella vinacea: properties, cellular location and synthesis in growing cultures (1975), J. Gen. Microbiol., 90, 228-236.
[Gooday 1975] Gooday, G.W.; de Rousset-Hall, A. Properties of chitin synthetase from Coprinus cinereus (1975), J. Gen. Microbiol., 89, 137-145.
[Montgomery 1984] Montgomery, G.W.G.; Adams, D.J.; Gooday, G.W. Studies on the purification of chitin synthase from Coprinus cinereus (1984), J. Gen. Microbiol., 130, 291-297.
[Moore 1976] Moore, P.M.; Peberdy, J.F. A particulate chitin synthase from Aspergillus flavus Link: the properties, location, and levels of activity in mycelium and regenerating protoplast preparations (1976), Can. J. Microbiol., 22, 915-921.
[Horst 1981] Horst, M.N. The biosynthesis of crustacean chitin by a microsomal enzyme from larval brine shrimp (1981), J. Biol. Chem., 256, 1412-1419.
[Manocha 1985] Manocha, M.S.; Begum, A. Properties of chitin synthase from mucoraceous hosts of a mycoparasite (1985), Can. J. Microbiol., 31, 6-12.
[Adjimani 1985] Adjimani, J.P.; Manocha, M.S. A comparative study of properties of chitin synthase from two Mortierella species (1985), Can. J. Microbiol., 31, 1035-1040.
[Orlean 1987] Orlean, P. Two chitin synthases in Saccharomyces cerevisiae (1987), J. Biol. Chem., 262, 5732-5739.
[Kang 1984] Kang, M.S.; Elango, N.; Mattia, E.; Au-Young, J.; Robbins, P.W.; Cabib, E. Isolation of chitin synthetase from Saccharomyces cerevisiae. Purification of an enzyme by entrapment in the reaction product (1984), J. Biol. Chem., 259, 14966-14972.
[Nung Jan 1974] Nung Jan, Y. Properties and cellular localization of chitin synthetase in Phycomyces blakesleeanus (1974), J. Biol. Chem., 249, 1973-1979.
[Ruiz-Herrera 1977] Ruiz-Herrera, J.; Lopez-Romero, E.; Bartnicki-Garcia, S. Properties of chitin synthetase in isolated chitosomes from yeast cells of Mucor rouxii (1977), J. Biol. Chem., 252, 3338-3343.
[Tatsuno 1997] Tatsuno, K.; Yamada-Okabe, H.; Takagi, M.; Arisawa, M.; Sudoh, M. Properties of yeast expressed Aspergillus nidulans chitin synthase B which is essential for hyphal growth (1997), FEMS Microbiol. Lett., 149, 279-284.
[Uchida 1996] Uchida, Y.; Shimmi, O.; Sudoh, M.; Arisawa, M.; Yamada-Okabe, H. Characterization of chitin synthase 2 of Saccharomyces cerevisiae II: Both full size and processed enzymes are active for chitin synthesis (1996), J. Biochem., 119, 659-666.
[Wang 2002] Wang, Z.; Szaniszlo, P.J. Characterization of WdChs3p, a class III chitin synthase, of Wangiella (Exophiala) dermatitidis, overexpressed in Saccharomyces cerevisiae (2002), Med. Mycol., 40, 283-289.
[Leal-Morales 1994b] Leal-Morales, C.A.; Bracker, C.E.; Bartnicki-Garcia, S. Subcellular localization, abundance and stability of chitin synthetases 1 and 2 from Saccharomyces cerevisiae (1994), Microbiology, 140, 2207-2216.
[Nagahashi 1995] Nagahashi, S.; Sudoh, M.; Ono, N.; Sawada, R.; Yamaguchi, E.; Uchida, Y.; Mio, T.; Takagi, M.; Arisawa, M.; Yamada-Okabe, H. Characterization of chitin synthase 2 of Saccharomyces cerevisiae. Implication of two highly conserved domains as possible catalytic sites (1995), J. Biol. Chem., 270, 13961-13967.
[Leal-Morales 1997] Leal-Morales, C.A.; Gay, L.; Fevre, M.; Bartnicki-Garcia, S. The properties and localization of Saprolegnia monoica chitin synthase differ from those of other fungi (1997), Microbiology, 143, 2473-2483.
[Merzendorfer 2003] Merzendorfer, H.; Zimoch, L. Chitin metabolism in insects: structure, function and regulation of chitin synthases and chitinases (2003), J. Exp. Biol., 206, 4393-4412.
[Campos-Gongora 2004] Campos-Gongora, E.; Ebert, F.; Willhoeft, U.; Said-Fernandez, S.; Tannich, E. Characterization of chitin synthases from Entamoeba (2004), Protist, 155, 323-330.
[Ruiz-Herrera 2006] Ruiz-Herrera, J.; Xoconostle-Cazares, B.; Reynaga-Pena, C.G.; Leon-Ramirez, C.; Carabez-Trejo, A. Immunolocalization of chitin synthases in the phytopathogenic dimorphic fungus Ustilago maydis (2006), FEMS Yeast Res., 6, 999-1009.
[Martinez-Rucobo 2009] Martinez-Rucobo, F.W.; Eckhardt-Strelau, L.; Terwisscha van Scheltinga, A.C. Yeast chitin synthase 2 activity is modulated by proteolysis and phosphorylation (2009), Biochem. J., 417, 547-554.
[Kang 2008] Kang, T.H.; Hwang, E.I.; Yun, B.S.; Shin, C.S.; Kim, S.U. Chitin synthase 2 inhibitory activity of O-methyl pisiferic acid and 8,20-dihydroxy-9(11),13-abietadien-12-one, isolated from Chamaecyparis pisifera (2008), Biol. Pharm. Bull., 31, 755-759.
[Chen 2008] Chen, X.; Tian, H.; Zou, L.; Tang, B.; Hu, J.; Zhang, W. Disruption of Spodoptera exigua larval development by silencing chitin synthase gene A with RNA interference (2008), Bull. Entomol. Res., 98, 613-619.
[Kumar 2008] Kumar, N.S.; Tang, B.; Chen, X.; Tian, H.; Zhang, W. Molecular cloning, expression pattern and comparative analysis of chitin synthase gene B in Spodoptera exigua (2008), Comp. Biochem. Physiol. B, 149, 447-453.
[Riquelme 2007] Riquelme, M.; Bartnicki-Garcia, S.; Gonzalez-Prieto, J.M.; Sanchez-Leon, E.; Verdin-Ramos, J.A.; Beltran-Aguilar, A.; Freitag, M. Spitzenkorper localization and intracellular traffic of green fluorescent protein-labeled CHS-3 and CHS-6 chitin synthases in living hyphae of Neurospora crassa (2007), Eukaryot. Cell, 6, 1853-1864.
[Martin-Urdiroz 2008] Martin-Urdiroz, M.; Roncero, M.I.; Gonzalez-Reyes, J.A.; Ruiz-Roldan, C. ChsVb, a class VII chitin synthase involved in septation, is critical for pathogenicity in Fusarium oxysporum (2008), Eukaryot. Cell, 7, 112-121.
[Liu 2007] Liu, H.; Szaniszlo, P.J. Transcription and expression analyses of WdCHS5, which encodes a class V chitin synthase with a myosin motor-like domain in Wangiella (Exophiala) dermatitidis (2007), FEMS Microbiol. Lett., 276, 99-105.
[Schmidt 2008] Schmidt, M.; Drgon, T.; Bowers, B.; Cabib, E. Hyperpolarized growth of Saccharomyces cerevisiae cak1P212S and cla4 mutants weakens cell walls and renders cells dependent on chitin synthase 3 (2008), FEMS Yeast Res., 8, 362-373.
[Matute 2007] Matute, D.R.; Torres, I.P.; Salgado-Salazar, C.; Restrepo, A.; McEwen, J.G. Background selection at the chitin synthase II (chs2) locus in Paracoccidioides brasiliensis species complex (2007), Fungal Genet. Biol., 44, 357-367.
[Chen 2007] Chen, X.; Yang, X.; Senthil Kumar, N.; Tang, B.; Sun, X.; Qiu, X.; Hu, J.; Zhang, W. The class A chitin synthase gene of Spodoptera exigua: molecular cloning and expression patterns (2007), Insect Biochem. Mol. Biol., 37, 409-417.
[Arakane 2008] Arakane, Y.; Specht, C.A.; Kramer, K.J.; Muthukrishnan, S.; Beeman, R.W. Chitin synthases are required for survival, fecundity and egg hatch in the red flour beetle, Tribolium castaneum (2008), Insect Biochem. Mol. Biol., 38, 959-962.
[Reyes 2007] Reyes, A.; Sanz, M.; Duran, A.; Roncero, C. Chitin synthase III requires Chs4p-dependent translocation of Chs3p into the plasma membrane (2007), J. Cell Sci., 120, 1998-2009.
[Broehan 2007] Broehan, G.; Zimoch, L.; Wessels, A.; Ertas, B.; Merzendorfer, H. A chymotrypsin-like serine protease interacts with the chitin synthase from the midgut of the tobacco hornworm (2007), J. Exp. Biol., 210, 3636-3643.
[Lenardon 2007] Lenardon, M.D.; Whitton, R.K.; Munro, C.A.; Marshall, D.; Gow, N.A. Individual chitin synthase enzymes synthesize microfibrils of differing structure at specific locations in the Candida albicans cell wall (2007), Mol. Microbiol., 66, 1164-1173.
[Werner 2007] Werner, S.; Sugui, J.A.; Steinberg, G.; Deising, H.B. A chitin synthase with a myosin-like motor domain is essential for hyphal growth, appressorium differentiation, and pathogenicity of the maize anthracnose fungus Colletotrichum graminicola (2007), Mol. Plant Microbe Interact., 20, 1555-1567.
[Nishihara 2007a] Nishihara, M.; Watanabe, A.; Asada, Y. Isolation and characterization of the gene encoding a chitin synthase with a myosin motor-like domain from the edible basidiomycetous mushroom, Lentinula edodes, and its expression in the course of fruit-body formation (2007), Mycoscience, 48, 109-116.
[Nishihara 2007b] Nishihara, M.; Watanabe, A.; Asada, Y. Isolation, characterization, and expression analysis of a class IV chitin synthase gene from the edible basidiomycetous mushroom Pleurotus ostreatus (2007), Mycoscience, 48, 176-181.
[Hwang 2007] Hwang, E.I.; Lee, Y.M.; Lee, S.M.; Yeo, W.H.; Moon, J.S.; Kang, T.H.; Park, K.D.; Kim, S.U. Inhibition of chitin synthase 2 and antifungal activity of lignans from the stem bark of Lindera erythrocarpa (2007), Planta Med., 73, 679-682.
[Abramczyk 2009a] Abramczyk, D.; Park, C.; Szaniszlo, P.J. Cytolocalization of the class V chitin synthase in the yeast, hyphal and sclerotic morphotypes of Wangiella (Exophiala) dermatitidis (2009), Fungal Genet. Biol., 46, 28-41.
[Maue 2009] Maue, L.; Meissner, D.; Merzendorfer, H. Purification of an active, oligomeric chitin synthase complex from the midgut of the tobacco hornworm (2009), Insect Biochem. Mol. Biol., 39, 654-659.
[Souza 2009] Souza, C.S.; Oliveira, B.M.; Costa, G.G.; Schriefer, A.; Selbach-Schnadelbach, A.; Uetanabaro, A.P.; Pirovani, C.P.; Pereira, G.A.; Taranto, A.G.; Cascardo, J.C.; Goes-Neto, A. Identification and characterization of a class III chitin synthase gene of Moniliophthora perniciosa, the fungus that causes witches broom disease of cacao (2009), J. Microbiol., 47, 431-440.
[Nino-Vega 2009] Nino-Vega, G.A.; Sorais, F.; San-Blas, G. Transcription levels of CHS5 and CHS4 genes in Paracoccidioides brasiliensis mycelial phase, respond to alterations in external osmolarity, oxidative stress and glucose concentration (2009), Mycol. Res., 113, 1091-1096.
[Abramczyk 2009b] Abramczyk, D.; Szaniszlo, P.J. Immunoaffinity purification of the class V chitin synthase of Wangiella (Exophiala) dermatitidis (2009), Prep. Biochem. Biotechnol., 39, 277-288.
[Barreto 2009] Barreto, L.; Sorais, F.; Salazar, V.; San-Blas, G.; Nino-Vega, G.A. Expression of Paracoccidioides brasiliensis CHS3 in a Saccharomyces cerevisiae chs3 null mutant demonstrates its functionality as a chitin synthase gene (2009), Yeast, 27, 293-300.
[Magellan 2010] Magellan, H.; Drujon, T.; Thellend, A.; Piffeteau, A.; Becker, H. Expression in E. coli and characterization of the catalytic domain of Botrytis cinerea chitin synthase (2010), BMC Res. Notes, 3, 299.
[Qu 2012] Qu, M.; Yang, Q. Physiological significance of alternatively spliced exon combinations of the single-copy gene class A chitin synthase in the insect Ostrinia furnacalis (Lepidoptera) (2012), Insect Mol. Biol., 21, 395-404.
[Devrekanli 2012] Devrekanli, A.; Foltman, M.; Roncero, C.; Sanchez-Diaz, A.; Labib, K. Inn1 and Cyk3 regulate chitin synthase during cytokinesis in budding yeasts (2012), J. Cell Sci., 125, 5453-5466.
[Treitschke 2010] Treitschke, S.; Doehlemann, G.; Schuster, M.; Steinberg, G. The myosin motor domain of fungal chitin synthase V is dispensable for vesicle motility but required for virulence of the maize pathogen Ustilago maydis (2010), Plant Cell, 22, 2476-2494.
[Guerriero 2010] Guerriero, G.; Avino, M.; Zhou, Q.; Fugelstad, J.; Clergeot, P.H.; Bulone, V. Chitin synthases from Saprolegnia are involved in tip growth and represent a potential target for anti-oomycete drugs (2010), PLoS Pathog., 6, e1001070.
[Zhuo 2014a] Zhuo, W.; Chu, F.; Kong, L.; Tao, H.; Sima, Y.; Xu, S. Chitin synthase B: a midgut-specific gene induced by insect hormones and involved in food intake in Bombyx mori larvae (2014), Arch. Insect Biochem. Physiol., 85, 36-47.
[Kral 2015] Kral, K.; Bieg, T.; Nawrot, U.; W?odarczyk, K.; Lalik, A.; Hahn, P.; Wandzik, I. New monomeric and dimeric uridinyl derivatives as inhibitors of chitin synthase (2015), Bioorg. Chem., 61, 13-20.
[Ji 2014] Ji, Q.; Yang, D.; Wang, X.; Chen, C.; Deng, Q.; Ge, Z.; Yuan, L.; Yang, X.; Liao, F. Design, synthesis and evaluation of novel quinazoline-2,4-dione derivatives as chitin synthase inhibitors and antifungal agents (2014), Bioorg. Med. Chem., 22, 3405-3413.
[Sheng 2013] Sheng, W.; Yamashita, S.; Ohta, A.; Horiuchi, H. Functional differentiation of chitin synthases in Yarrowia lipolytica (2013), Biosci. Biotechnol. Biochem., 77, 1275-1281.
[Cui 2013] Cui, Z.; Wang, Y.; Lei, N.; Wang, K.; Zhu, T. Botrytis cinerea chitin synthase BcChsVI is required for normal growth and pathogenicity (2013), Curr. Genet., 59, 119-128.
[Ji 2016] Ji, Q.; Ge, Z.; Ge, Z.; Chen, K.; Wu, H.; Liu, X.; Huang, Y.; Yuan, L.; Yang, X.; Liao, F. Synthesis and biological evaluation of novel phosphoramidate derivatives of coumarin as chitin synthase inhibitors and antifungal agents (2016), Eur. J. Med. Chem., 108, 166-176.
[Gandia 2014] Gandia, M.; Harries, E.; Marcos, J.F. The myosin motor domain-containing chitin synthase PdChsVII is required for development, cell wall integrity and virulence in the citrus postharvest pathogen Penicillium digitatum (2014), Fungal Genet. Biol., 67, 58-70.
[Fajardo-Somera 2015] Fajardo-Somera, R.A.; Joehnk, B.; Bayram, O.e.; Valerius, O.; Braus, G.H.; Riquelme, M. Dissecting the function of the different chitin synthases in vegetative growth and sexual development in Neurospora crassa (2015), Fungal Genet. Biol., 75, 30-45.
[Zhang 2013] Zhang, X.; Yan Zhu, K. Biochemical characterization of chitin synthase activity and inhibition in the African malaria mosquito, Anopheles gambiae (2013), Insect Sci., 20, 158-166.
[Weiss 2013] Weiss, I.M.; Lueke, F.; Eichner, N.; Guth, C.; Clausen-Schaumann, H. On the function of chitin synthase extracellular domains in biomineralization (2013), J. Struct. Biol., 183, 216-225.
[Zhuo 2014b] Zhuo, W.; Fang, Y.; Kong, L.; Li, X.; Sima, Y.; Xu, S. Chitin synthase A: a novel epidermal development regulation gene in the larvae of Bombyx mori (2014), Mol. Biol. Rep., 41, 4177-4186.
[Brown 2016] Brown, C.; Szpryngiel, S.; Kuang, G.; Srivastava, V.; Ye, W.; McKee, L.S.; Tu, Y.; Maeler, L.; Bulone, V. Structural and functional characterization of the microtubule interacting and trafficking domains of two oomycete chitin synthases (2016), FEBS J., 283, 3072-3088 .
[Salgado-Lugo 2016] Salgado-Lugo, H.; Sanchez-Arreguin, A.; Ruiz-Herrera, J. Heterologous expression of an active chitin synthase from Rhizopus oryzae (2016), Fungal Genet. Biol., 97, 10-17 .
[Zhai 2017] Zhai, Y.; Fan, X.; Yin, Z.; Yue, X.; Men, X.; Zheng, L.; Zhang, W. Identification and functional analysis of chitin synthase A in oriental armyworm, Mythimna separata (2017), Proteomics, 17, 1700165 .
[Wang 2019] Wang, Z.; Yang, H.; Zhou, C.; Yang, W.J.; Jin, D.C.; Long, G.Y. Molecular cloning, expression, and functional analysis of the chitin synthase 1 gene and its two alternative splicing variants in the white-backed planthopper, Sogatella furcifera (Hemiptera Delphacidae) (2019), Sci. Rep., 9, 1087 .
[Shao 2023] Shao, Z.; Ampomah, O.; Vieira, F.R.J.; Dorrell, R.G.; Li, S.; Tirichine, L.; Bulone, V.; Duan, D.; Bowler, C. Characterization of a marine diatom chitin synthase using a combination of meta-omics, genomics, and heterologous expression approaches (2023), mSystems, 8, e0113122.